EC 2.4.1.198: phosphatidylinositol N-acetylglucosaminyltransferase (BRENDA) (part 2 of 2)
Reaction: UDP-N-acetyl-D-glucosamine + 1-phosphatidyl-1D-myo-inositol = UDP + 6-(N-acetyl-alpha-D-glucosaminyl)-1-phosphatidyl-1D-myo-inositol

Protein in Caenorhabditis elegans: studied in [Oswal 2008]; gene piga-1 encoding the catalytic subunit of the phosphatidylinositol N-acetylglucosaminyltransferase complex [Murata 2012]
Natural substrates and products in Caenorhabditis elegans: UDP-N-acetyl-D-glucosamine + 1-phosphatidyl-1D-myo-inositol -> UDP + 6-(N-acetyl-alpha-D-glucosaminyl)-1-phosphatidyl-1D-myo-inositol [Murata 2012]
Substrates and products in Caenorhabditis elegans: UDP-N-acetyl-D-glucosamine + 1-phosphatidyl-1D-myo-inositol -> UDP + 6-(N-acetyl-alpha-D-glucosaminyl)-1-phosphatidyl-1D-myo-inositol [Oswal 2008]
Function in Caenorhabditis elegans: malfunction (piga-1-knockout worms show 100% lethality, with decreased mitotic germline cells and abnormal eggshell formation. Cell-specific rescue of the null allele, expression of piga-1 in somatic gonads and/or in germline is sufficient for normal embryonic development and the maintenance of the germline mitotic cells. The RNAi phenotypes of each gene, including larval arrest, scrawny larvae, and germline defects, may result from N-/O-glycosylation inhibition as well as GPI-anchor inhibition) [Murata 2012]; physiological function (the phosphatidylinositol N-acetylglucosaminyltransferase complex catalyzes the first step of GPI-anchor synthesis, which is indispensable for the germline development of the nematode Caenorhabditis elegans. GPI-anchor synthesis is indispensable for the maintenance of mitotic germline cell number) [Murata 2012]
Source tissue in Caenorhabditis elegans: germ cell [Murata 2012]; gonad [Murata 2012]; the wild-type PIGA-1 protein is solely detected in the germline, and no EGFP-tagged PIGA-1 is detected in somatic cells [Murata 2012]; muscle [Murata 2012]; neuron [Murata 2012]; oocyte [Murata 2012]; sperm [Murata 2012]
Variants in Caenorhabditis elegans: the RNAi phenotypes of each gene, including larval arrest, scrawny larvae, and germline defects, may result from N-/O-glycosylation inhibition as well as GPI-anchor inhibition [Murata 2012]
Cloning in Caenorhabditis elegans: genes involved in GPI-anchor synthesis in Caenorhabditis elegans, overview. Isolation and analysis of piga-1-knockout allele tm2939 [Murata 2012]
Application in Caenorhabditis elegans: analysis (PIGA proteins possess characteristic motifs that can be used for identifying PIG-A proteins from newly sequenced genomes. Statistical as well as phylogenetic analysis demonstrates that PIG-A proteins evolved from glycosyltransferases, PIG-A proteins from archaeabacteria and primitive eukaryotes are closer to bacterial GT4 glycosyltransferases than to eukaryotic PIG-A proteins and should be classified as such rather than as 'true' PIG-A protein) [Oswal 2008]
Names used in Caenorhabditis elegans: PIG-A [Oswal 2008]; glycosylphosphatidylinositol N-acetylglucosaminyltransferase complex [Murata 2012]; GPI-GnT [Murata 2012]

Protein in Trypanosoma brucei: cloned variant ILTat 1.3, isolated from rat blood [Doering 1989]; variant MITat 1.4 [Milne 1992]; studied in [Oswal 2008]
Natural substrates and products in Trypanosoma brucei: UDP-N-acetyl-D-glucosamine + phosphatidylinositol -> UDP + N-acetyl-D-glucosaminyl-phosphatidylinositol (involved in the first step of glycosylphosphatidylinositol, i.e. GPI, membrane anchor formation of surface glycoproteins) [Doering 1989, Milne 1992]
Substrates and products in Trypanosoma brucei: UDP-N-acetyl-D-glucosamine + phosphatidylinositol -> UDP + N-acetyl-D-glucosaminyl-phosphatidylinositol [Doering 1989]; UDP-N-acetyl-D-glucosamine + phosphatidylinositol -> UDP + N-acetyl-D-glucosaminyl-phosphatidylinositol (product: in alpha1-6 linkage) [Milne 1992]; UDP-N-acetyl-D-glucosamine + 1-phosphatidyl-1D-myo-inositol -> UDP + 6-(N-acetyl-alpha-D-glucosaminyl)-1-phosphatidyl-1D-myo-inositol [Oswal 2008]
Inhibitors (-) in Trypanosoma brucei: iodoacetic acid [Milne 1992]; N-ethylmaleimide (binding site is close or at the active site, UDP-N-acetyl-D-glucosamine protects; strong) [Milne 1992]; p-chloromercuriphenylsulfonic acid [Milne 1992]; SH-alkylating reagents [Milne 1992]
Localisation in Trypanosoma brucei: membrane [Doering 1989, Milne 1992]
pH optimum in Trypanosoma brucei: 7.4 (assay at) [Doering 1989, Milne 1992]
Temperature optimum in Trypanosoma brucei: 37 °C (assay at) [Milne 1992]
Application in Trypanosoma brucei: analysis (PIGA proteins possess characteristic motifs that can be used for identifying PIG-A proteins from newly sequenced genomes. Statistical as well as phylogenetic analysis demonstrates that PIG-A proteins evolved from glycosyltransferases, PIG-A proteins from archaeabacteria and primitive eukaryotes are closer to bacterial GT4 glycosyltransferases than to eukaryotic PIG-A proteins and should be classified as such rather than as 'true' PIG-A protein) [Oswal 2008]
Names used in Trypanosoma brucei: PIG-A [Oswal 2008]

Protein in Aspergillus fumigatus: pig-a (Q6Q2B4) (afpig-a; Most common opportunistic fungal pathogen of human) [Li 2007]; gene gntA [Engel 2015]
Function in Aspergillus fumigatus: malfunction (targeted deletion of the gene encoding GntA in A. fumigatus results in complete absence of zwitterionic glycoinositolphosphoceramide, a phenotype that can be reverted by episomal expression of GntA in the mutant) [Engel 2015]; physiological function (the enzyme is involved in the initiation of zwitterionic glycoinositolphosphoceramide biosynthesis. Glycoinositolphosphoceramides (GIPCs) are complex sphingolipids that, in fungi, commonly contain an alpha-mannose residue linked at position 2 of the inositol. Several pathogenic fungi additionally synthesize zwitterionic GIPCs carrying an alpha-glucosamine residue at this position. In the human pathogen Aspergillus fumigatus, the alpha-N-acetylglucosaminyl-1,2-inositolphosphoceramide core is elongated to Manalpha1,3Manalpha1,6GlcNalpha1,2IPC, which is the most abundant glycoinositolphosphoceramide synthesized by this fungus. GntA uses UDP-N-acetylglucosamine as donor substrate to generate a glycolipid product resistant to saponification and to digestion by phosphatidylinositol-phospholipase C as expected for GlcNAcalpha1,2IPC) [Engel 2015]
Localisation in Aspergillus fumigatus: Golgi apparatus [Engel 2015]
Post-translational modification in Aspergillus fumigatus: glycoprotein (two putative N-glycosylation sites at Asn66 and Asn243. The two predicted N-glycosylation sites are located on each side of the catalytically relevant DXD motif) [Engel 2015]
Variants in Aspergillus fumigatus: afpig-a null mutant, strain CEA17 (pyrG-). This mutant shows a complete loss in glycosylphosphatidylinositol-N-acetylglucoaminyltransferase activity. None of the membrane bound glycosylphosphatidylinositol-anchored phospholipases, phosphatase, eCM33por Gl1p is found in the membrane preparation of the mutant. The mutant can grow at temperatures from 30°C to 50°C, but the growth rates are greatly inhibited. When the mutant is grown in the presence of various cell wall-disrupting agents, it is more sensitive to Calcofluor white, Congo-red, Nikkomycin Z and SDS, than the wild type. The mannoproteins and beta-glucans in mycelial cell wall of the mutant is 2.5fold and 2fold of the wild type or revertant respectively. The deletion of the afpig-a gene leads to earlier polarity, germ tube emergence and septation of mutant conidiospores in the early duplication cycles and to significant changes in developmental events and morphogenesis during conidiation. Two virulence factors, mycelial catalase Cat1 and Asp-haemolysin, are missing in the mutant, but the chitinase ChiB is found remarkably increased. After the inoculation of wild-type and mutant conidia into immunocompromised mice, early mortality is nearly identical among all groups. The remaining mice receiving the deletion mutant survived significantly longer. [Li 2007]
Subunits in Aspergillus fumigatus: x * 40000, recombinant FLAG-tagged GntA, SDS-PAGE [Engel 2015]
Molecular weight in Aspergillus fumigatus: 40000 Da (x * 40000, recombinant FLAG-tagged GntA, SDS-PAGE) [Engel 2015]
Cloning in Aspergillus fumigatus: expressed in Escherichia coli DH5alpha [Li 2007]; gene gtA, functional recombinant expression of FLAG-tagged GntA enzyme in Saccharomyces cerevisiae [Engel 2015]
Names used in Aspergillus fumigatus: afpig-a [Li 2007]; afpig-a (gene is the homologue of GPI3 /SPT14 /pig-A gene (encode the catalytic subunit of glycosylphosphatidylinositol-N-acetylglucoaminyltransferase complex) in Aspergillus fumigatus) [Li 2007]; GPI-GnT [Li 2007]; GPI-N-acetylglucosaminyltransferase complex [Li 2007]; GntA [Engel 2015]

Protein in Serratia marcescens: Q5W254 (i.e. Serratia sp. ATCC39006) [Lee 2019]
Natural substrates and products in Serratia marcescens: UDP-N-acetyl-alpha-D-glucosamine + 1-phosphatidyl-1D-myo-inositol -> UDP + 6-(N-acetyl-alpha-D-glucosaminyl)-1-phosphatidyl-1D-myo-inositol [Lee 2019]
Cofactors in Serratia marcescens: FAD (enzyme binding structure analysis, overview. The variable conformations of loop beta4-beta5 and helix alphaG correlate well with the structural flexibility required for substrate entrance to the Re side of FAD) [Lee 2019]
Function in Serratia marcescens: evolution (the enzyme belongs to the acyl coenzyme A dehydrogenase (ACAD) family member, thus the enzyme protein folds into a beta-sheet flanked by two alpha-helical domains) [Lee 2019]; modeling with PigG, the acyl carrier protein, suggests a reasonable mode of interaction with PigA. The structure helps to explain the proline oxidation mechanism, in which Glu244 plays a central role by abstracting the substrate protons. It also reveals a plausible pocket for oxygen binding to the Si side of FAD [Lee 2019]
Variants in Serratia marcescens: E244A (site-directed mutagenesis) [Lee 2019]
Subunits in Serratia marcescens: the enzyme protein folds into a beta-sheet flanked by two alpha-helical domains [Lee 2019]; tetramer (analytical ultracentrifugation) [Lee 2019]
Crystal structure in Serratia marcescens: purified recombinant PigA in apoform and in complex with cofactor FAD or L-proline, sitting drop vapor diffusion method, mixing of 0.001 ml of 15 mg/ml protein in 100 mm NaCl and 50 mm Tris·HCl, pH 8.0, with 0.001 ml of reservoir solution containing 27% PEG 600, and 0.1 M Na-HEPES, pH 7.5, for the complex crystals FAD is added in a molar ratio of 3:1 ratio to the protein solution, and mixed with a reservoir solution containing 40% ethylene glycol and 0.1 M Na-acetate, pH 5.0; or 1.7 M (NH4)2SO4, 0.2 M NaCl, and 0.1 M sodium cacodylate, pH 6.5, for the proline-complex crystal the protein solution contains 7 mM L-proline in addition to FAD and crown ether, and the reservoir contains 1.9 M sodium malonate, pH 6.0. The Pro-Gly complex crystal is obtained by including 5 mM L-prolylglycine in the E244A protein solution, with a reservoir of 1.6 M (NH4)2SO4, 2% PEG 400, and 0.1 M citric acid, pH 4.0, X-ray diffraction structure determination and analysis at 1.3-2.55 A resolution, molecular replacement using the structure of butyryl-CoA dehydrogenase (PDB ID 4L1F) as a search model [Lee 2019]
Cloning in Serratia marcescens: gene pigA, recombinant expression of codon-optimmized gene encoding the C-terminally His6-tagged wild-type and mutant enzymes with TEV protease cleavage site in Escherichia coli strain BL21(DE3) [Lee 2019]
Purification in Serratia marcescens: recombinant His-tagged wild-type and mutant enzymes from Escherichia coli strain BL21(DE3) by nickel affinity chromatography, tag cleavage by TEV protease, and ultrafiltration [Lee 2019]
Names used in Serratia marcescens: phosphatidylinositol N-acetylglucosaminyltransferase subunit A [Lee 2019]; PigA [Lee 2019]

Protein in Bombyx mori: studied in [Takano 2003]
Substrates and products in Bombyx mori: UDP-N-acetyl-D-glucosamine + phosphatidylinositol -> UDP + N-acetyl-D-glucosaminyl-phosphatidylinositol [Takano 2003]
Metals and ions in Bombyx mori: Ca2+ (activates) [Takano 2003]; K+ (activates) [Takano 2003]; Mg2+ (activates) [Takano 2003]; Mn2+ (activates) [Takano 2003]; requires cations for activity, such as Mn2+, Mg2+, K+ or Ca2+ [Takano 2003]
Activators (+) in Bombyx mori: no activation by Triton X-100 or Triton X-114 [Takano 2003]
Localisation in Bombyx mori: microsome [Takano 2003]
Source tissue in Bombyx mori: larva (5th instar larvae) [Takano 2003]; midgut (of the 5th instar larvae) [Takano 2003]
Names used in Bombyx mori: phosphatidylinositol/UDP-GlcNAc:GlcNAc transferase [Takano 2003]

Protein in Danio rerio / Xenopus laevis: studied in [Shao 2009]
Natural substrates and products in Danio rerio / Xenopus laevis: UDP-N-acetyl-D-glucosamine + phosphatidylinositol -> UDP + N-acetyl-D-glucosaminyl-phosphatidylinositol [Shao 2009]
Function in Danio rerio / Xenopus laevis: malfunction (knockdown of dscr5 disrupts Knypek membrane localization and causes an enhanced Frizzled 7 receptor endocytosis in a caveolin-dependent manner, dscr5 knockdown promotes specific Dishevelled degradation by the ubiquitin-proteosome pathway, knockdown of dscr5 disrupts convergence of lateral cells and extension of dorsal cells, knockdown of dscr5 does not affect embryonic patterning) [Shao 2009]; physiological function (Dscr5 functionally interacts with Knypek/Glypican 4 and is required for its localization at the cell surface, Dscr5 interacts with the planar cell polarity pathway in convergent extension movements) [Shao 2009]
Source tissue in Danio rerio / Xenopus laevis: embryo [Shao 2009]
Names used in Danio rerio / Xenopus laevis: Down syndrome critical region protein 5 (also known as Pigp, a component of the glycosylphosphatidylinositol-N-acetylglucosaminyltransferase complex) [Shao 2009]; Dscr5 (also known as phosphatidylinositol glycan class P (Pigp), a component of the glycosylphosphatidylinositol-N-acetylglucosaminyltransferase complex) [Shao 2009]; glycosylphosphatidylinositol-N-acetylglucosaminyltransferase [Shao 2009]; GPI-GnT [Shao 2009]; GPI-N-acetylglucosaminyltransferase [Shao 2009]

Protein in Cricetulus griseus: studied in [Vidugiriene 1999]
Natural substrates and products in Cricetulus griseus: biosynthetic pathway and subcellular localization, overview [Vidugiriene 1999]; UDP-N-acetyl-D-glucosamine + phosphatidylinositol -> UDP + N-acetyl-D-glucosaminyl-phosphatidylinositol (involved in the first step of glycosylphosphatidylinositol, i.e. GPI, membrane anchor formation of surface glycoproteins) [Vidugiriene 1999]
Substrates and products in Cricetulus griseus: UDP-N-acetyl-D-glucosamine + phosphatidylinositol -> UDP + N-acetyl-D-glucosaminyl-phosphatidylinositol [Vidugiriene 1999]
Localisation in Cricetulus griseus: endoplasmic reticulum [Vidugiriene 1999]
Source tissue in Cricetulus griseus: CHO cell (CHO-K1 cell lines G9PLAP and mutant G9PLAP.85) [Vidugiriene 1999]
Temperature optimum in Cricetulus griseus: 37 °C (assay at) [Vidugiriene 1999]

Protein in Aspergillus nidulans: ANIA_08070 (Q5AUG0) (GPI-GlcNAc transferase subunit P; formerly Aspergillus nidulans) [Pilsyk 2009]
Substrates and products in Aspergillus nidulans: UDP-N-acetyl-D-glucosamine + phosphatidylinositol -> UDP + N-acetyl-D-glucosaminyl-phosphatidylinositol [Pilsyk 2009]
Localisation in Aspergillus nidulans: membrane [Pilsyk 2009]; microsome [Pilsyk 2009]
Source tissue in Aspergillus nidulans: mycelium [Pilsyk 2009]
Names used in Aspergillus nidulans: GPI-GnT [Pilsyk 2009]; GPI-N-acetylglucosaminyltransferase [Pilsyk 2009]

Protein in Saccharomyces cerevisiae XM37-10c: studied in [Kostova 2000]
Natural substrates and products in Saccharomyces cerevisiae XM37-10c: enzyme exists as a complex of at least 3 proteins PIG-A or GPI3, PIG-C or GPI2 and GPI1, in which PIG-A, not PIG-C, is the substrate binding component [Kostova 2000]; UDP-N-acetyl-D-glucosamine + phosphatidylinositol -> UDP + N-acetyl-D-glucosaminyl-phosphatidylinositol (involved in the first step of glycosylphosphatidylinositol, i.e. GPI, membrane anchor formation of surface glycoproteins) [Kostova 2000]
Substrates and products in Saccharomyces cerevisiae XM37-10c: UDP-N-acetyl-D-glucosamine + phosphatidylinositol -> UDP + N-acetyl-D-glucosaminyl-phosphatidylinositol (enzyme complex) [Kostova 2000]

Protein in Actinobacillus succinogenes / Aeropyrum pernix / Alkaliphilus metalliredigens / Arabidopsis thaliana / Bacteroides thetaiotaomicron / Clostridium beijerinckii / Clostridium tetani / Cryptosporidium parvum / Cutibacterium acnes / Desulfitobacterium hafniense / Dictyostelium discoideum / Drosophila melanogaster / Entamoeba histolytica / Giardia intestinalis / Halalkalibacterium halodurans / Leishmania major / Methanosarcina acetivorans / Methanosarcina barkeri / Methanothermobacter thermautotrophicus / Mycobacterium sp. / Oryza sativa / Paramecium tetraurelia / Plasmodium falciparum / Pyrococcus furiosus / Rattus norvegicus / Schizosaccharomyces pombe / Thermoplasma acidophilum / [Mannheimia] succiniciproducens: studied in [Oswal 2008]
Substrates and products in Actinobacillus succinogenes / Aeropyrum pernix / Alkaliphilus metalliredigens / Arabidopsis thaliana / Bacteroides thetaiotaomicron / Clostridium beijerinckii / Clostridium tetani / Cryptosporidium parvum / Cutibacterium acnes / Desulfitobacterium hafniense / Dictyostelium discoideum / Drosophila melanogaster / Entamoeba histolytica / Giardia intestinalis / Halalkalibacterium halodurans / Leishmania major / Methanosarcina acetivorans / Methanosarcina barkeri / Methanothermobacter thermautotrophicus / Mycobacterium sp. / Oryza sativa / Paramecium tetraurelia / Plasmodium falciparum / Pyrococcus furiosus / Rattus norvegicus / Schizosaccharomyces pombe / Thermoplasma acidophilum / [Mannheimia] succiniciproducens: UDP-N-acetyl-D-glucosamine + 1-phosphatidyl-1D-myo-inositol -> UDP + 6-(N-acetyl-alpha-D-glucosaminyl)-1-phosphatidyl-1D-myo-inositol [Oswal 2008]
Application in Actinobacillus succinogenes / Aeropyrum pernix / Alkaliphilus metalliredigens / Arabidopsis thaliana / Bacteroides thetaiotaomicron / Clostridium beijerinckii / Clostridium tetani / Cryptosporidium parvum / Cutibacterium acnes / Desulfitobacterium hafniense / Dictyostelium discoideum / Drosophila melanogaster / Entamoeba histolytica / Giardia intestinalis / Halalkalibacterium halodurans / Leishmania major / Methanosarcina acetivorans / Methanosarcina barkeri / Methanothermobacter thermautotrophicus / Mycobacterium sp. / Oryza sativa / Paramecium tetraurelia / Plasmodium falciparum / Pyrococcus furiosus / Rattus norvegicus / Schizosaccharomyces pombe / Thermoplasma acidophilum / [Mannheimia] succiniciproducens: analysis (PIGA proteins possess characteristic motifs that can be used for identifying PIG-A proteins from newly sequenced genomes. Statistical as well as phylogenetic analysis demonstrates that PIG-A proteins evolved from glycosyltransferases, PIG-A proteins from archaeabacteria and primitive eukaryotes are closer to bacterial GT4 glycosyltransferases than to eukaryotic PIG-A proteins and should be classified as such rather than as 'true' PIG-A protein) [Oswal 2008]
Names used in Actinobacillus succinogenes / Aeropyrum pernix / Alkaliphilus metalliredigens / Arabidopsis thaliana / Bacteroides thetaiotaomicron / Clostridium beijerinckii / Clostridium tetani / Cryptosporidium parvum / Cutibacterium acnes / Desulfitobacterium hafniense / Dictyostelium discoideum / Drosophila melanogaster / Entamoeba histolytica / Giardia intestinalis / Halalkalibacterium halodurans / Leishmania major / Methanosarcina acetivorans / Methanosarcina barkeri / Methanothermobacter thermautotrophicus / Mycobacterium sp. / Oryza sativa / Paramecium tetraurelia / Plasmodium falciparum / Pyrococcus furiosus / Rattus norvegicus / Schizosaccharomyces pombe / Thermoplasma acidophilum / [Mannheimia] succiniciproducens: PIG-A [Oswal 2008]

Protein in Candida albicans ATCC MYA-2876: GPI19 (A0A1D8PHD4), GPI1 (A0A1D8PKB8), GPI2 (Q5A6L6), GPI15 (Q5A9D6) [Jain 2018]
Natural substrates and products in Candida albicans ATCC MYA-2876: UDP-N-acetyl-alpha-D-glucosamine + 1-phosphatidyl-1D-myo-inositol -> UDP + 6-(N-acetyl-alpha-D-glucosaminyl)-1-phosphatidyl-1D-myo-inositol [Jain 2018]

Protein in Aspergillus fumigatus YJ-407: pig-a (Q6Q2B4) (afpig-a; Most common opportunistic fungal pathogen of human) [Li 2007]

Protein in Candida albicans BWP17: gene CaGPI19, encoding an accessory subunit of the enzyme complex [Victoria 2012]

References:
[Doering 1989] Doering, T.L.; Masterson, W.J.; Englund, P.T.; Hart, G.W. Biosynthesis of the glycosyl phosphatidylinositol membrane anchor of the trypanosome variant surface glycoprotein. Origin of the non-acetylated glucosamine (1989), J. Biol. Chem., 264, 11168-11173.
[Milne 1992] Milne, K.G.; Ferguson, M.A.J.; Masterson, W.J. Inhibition of the GlcNAc transferase of the glycosylphosphatidylinositol anchor biosynthesis in African trypanosomes (1992), Eur. J. Biochem., 208, 309-314.
[Takano 2003] Takano, D.; Kishimoto, T.; Hayakawa, T.; Mitsui, T.; Hori, H. Activity of phosphatidylinositol/UDP-GlcNAc:GlcNAc transferase in midgut tissue of Bombyx mori (2003), Niigata Daigaku Nogakubu Kenkyu Hokoku, 55, 123-131.
[Vidugiriene 1999] Vidugiriene, J.; Sharma, D.K.; Smith, T.K.; Baumann, N.A.; Menon, A.K. Segregation of glycosylphosphatidylinositol biosynthetic reactions in a subcompartment of the endoplasmic reticulum (1999), J. Biol. Chem., 274, 15202-15212.
[Kostova 2000] Kostova, Z.; Rancour, D.M.; Menon, A.K.; Orlean, P. Photoaffinity labelling with P3-(4-azidoanilido)uridine 5'-triphosphate identifies Gpi3p as the UDP-GlcNAc-binding subunit of the enzyme that catalyses formation of GlcNAc-phosphatidylinositol, the first glycolipid intermediate in glycosylphosphatidylinositol synthesis (2000), Biochem. J., 350, 815-822.
[Li 2007] Li, H.; Zhou, H.; Luo, Y.; Ouyang, H.; Hu, H.; Jin, C. Glycosylphosphatidylinositol (GPI) anchor is required in Aspergillus fumigatus for morphogenesis and virulence (2007), Mol. Microbiol., 64, 1014-1027.
[Oswal 2008] Oswal, N.; Sahni, N.S.; Bhattacharya, A.; Komath, S.S.; Muthuswami, R. Unique motifs identify PIG-A proteins from glycosyltransferases of the GT4 family (2008), BMC Evol. Biol., 8, 168.
[Pilsyk 2009] Pilsyk, S.; Paszewski, A. The Aspergillus nidulans pigP gene encodes a subunit of GPI-N-acetylglucosaminyltransferase which influences filamentation and protein secretion (2009), Curr. Genet., 55, 301-309.
[Shao 2009] Shao, M.; Liu, Z.Z.; Wang, C.D.; Li, H.Y.; Carron, C.; Zhang, H.W.; Shi, D.L. Down syndrome critical region protein 5 regulates membrane localization of Wnt receptors, Dishevelled stability and convergent extension in vertebrate embryos (2009), Development, 136, 2121-2131.
[Victoria 2012] Victoria, G.S.; Yadav, B.; Hauhnar, L.; Jain, P.; Bhatnagar, S.; Komath, S.S. Mutual co-regulation between GPI-N-acetylglucosaminyltransferase and ergosterol biosynthesis in Candida albicans (2012), Biochem. J., 443, 619-625.
[Murata 2012] Murata, D.; Nomura, K.H.; Dejima, K.; Mizuguchi, S.; Kawasaki, N.; Matsuishi-Nakajima, Y.; Ito, S.; Gengyo-Ando, K.; Kage-Nakadai, E.; Mitani, S.; Nomura, K. GPI-anchor synthesis is indispensable for the germline development of the nematode Caenorhabditis elegans (2012), Mol. Biol. Cell, 23, 982-995.
[Engel 2015] Engel, J.; Schmalhorst, P.S.; Krueger, A.T.; Mueller, C.T.; Buettner, F.F.; Routier, F.H. Characterization of an N-acetylglucosaminyltransferase involved in Aspergillus fumigatus zwitterionic glycoinositolphosphoceramide biosynthesis (2015), Glycobiology, 25, 1423-1430.
[Lee 2019] Lee, C.C.; Ko, T.P.; Chen, C.T.; Chan, Y.T.; Lo, S.Y.; Chang, J.Y.; Chen, Y.W.; Chung, T.F.; Hsieh, H.J.; Hsiao, C.D.; Wang, A.H. Crystal structure of PigA a prolyl thioester-oxidizing enzyme in prodigiosin biosynthesis (2019), ChemBioChem, 20, 193-202 .
[Jain 2018] Jain, P.; Sethi, S.C.; Pratyusha, V.A.; Garai, P.; Naqvi, N.; Singh, S.; Pawar, K.; Puri, N.; Komath, S.S. Ras signaling activates glycosylphosphatidylinositol (GPI) anchor biosynthesis via the GPI-N-acetylglucosaminyltransferase (GPI-GnT) in Candida albicans (2018), J. Biol. Chem., 293, 12222-12238 .